MNXR189081: reaction in the MetaNetX namespace

Reaction: 3,3',5'-triiodothyronine [side 1] = 3,3',5'-triiodothyronine [side 2]
Mass and charge balanced. Transport between compartments.
Compounds:
- 3,3',5'-triiodothyronine (MNXM1102092; chebi:28774), C15H12I3NO4, charge 0, SMILES NC(CC1=CC(I)=C(OC2=CC(I)=C(O)C(I)=C2)C=C1)C(=O)O

The same reaction in each source database:
- SABIO-RK 13550: 3,3',5'-Triiodothyronine [inside] <=> 3,3',5'-Triiodothyronine [outside]
